Transcription factor: Pax6 (paired box 6)
Species: Mus musculus
Database: TRRUST v2
Content: regulatory links found by sentence-based text mining and checked by hand

Activated targets (23):
- Wnt7b (WNT family member 7B): PMID 11222670
- Bcl9 (B cell CLL/lymphoma 9): PMID 25184676
- Neurog1 (neurogenin 1): PMID 22077982
- Trp53 (transformation related protein 53): PMID 8798491
- Hoxd4 (homeobox D4): PMID 17010333
- Mmp9 (matrix metallopeptidase 9): PMID 10885745
- Pcsk2 (proprotein convertase subtilisin/kexin type 2): PMID 24047795
- Met (met proto-oncogene, receptor tyrosine kinase): PMID 19651775
- Mafa (MAF bZIP transcription factor A): PMID 20584984
- Cryab (crystallin, alpha B): PMID 15522290, 9651402, 12812528, 15020706
- Vsx2 (visual system homeobox 2): PMID 24073291
- Pcsk1 (proprotein convertase subtilisin/kexin type 1): PMID 19034419, 24047795
- Odf2 (outer dense fiber of sperm tails 2): PMID 25352170
- Nr2e1 (nuclear receptor subfamily 2, group E, member 1): PMID 24073291
- Shh (sonic hedgehog signaling molecule): PMID 24073291
- Bcl9l (B cell CLL/lymphoma 9-like): PMID 25184676
- Maf (MAF bZIP transcription factor): PMID 14521912
- Gcg (glucagon): PMID 10478839
- Tcf4 (transcription factor 4): PMID 9784592
- Plagl1 (pleiomorphic adenoma gene-like 1): PMID 24073291
- Sfrp2 (secreted frizzled-related protein 2): PMID 11222670
- Sp8 (trans-acting transcription factor 8): PMID 24948600
- Tlr4 (toll-like receptor 4): PMID 15558475

Repressed targets (3):
- Cdk6 (cyclin dependent kinase 6): PMID 23622063
- Fgf15 (fibroblast growth factor 15): PMID 22792072
- Pax2 (paired box 2): PMID 11003833

Targets reported both ways (1):
- Dkk3 (dickkopf WNT signaling pathway inhibitor 3): PMID 25029272, 22792072

Targets, direction not stated (16):
- Aldh3a1 (aldehyde dehydrogenase family 3, subfamily A1): PMID 18436815
- Atoh7 (atonal bHLH transcription factor 7): PMID 19208436
- Cdkn1b (cyclin dependent kinase inhibitor 1B): PMID 17157287
- Cryaa (crystallin, alpha A): PMID 16675956, 21092858
- G6pc2 (glucose-6-phosphatase, catalytic, 2): PMID 15180990, 18753309
- Gck (glucokinase): PMID 12426319
- Mab21l2 (mab-21-like 2): PMID 19132093
- Neurog2 (neurogenin 2): PMID 22077982, 23515312
- Pdx1 (pancreatic and duodenal homeobox 1): PMID 12052878
- Rlbp1 (retinaldehyde binding protein 1): PMID 21996446
- Shroom3 (shroom family member 3): PMID 20081189
- Six3 (sine oculis-related homeobox 3): PMID 11458394, 12072567
- Sost (sclerostin): PMID 23529217
- Sox2 (SRY (sex determining region Y)-box 2): PMID 18287938
- Tgfb2 (transforming growth factor, beta 2): PMID 19132093
- Trim11 (tripartite motif-containing 11): PMID 18628401
